Proposed reaction pathway of samarium complex 2a
Cooperative Ammonia Formation Catalyzed by Molybdenum and Samarium Complexes. Taichi Mitsumoto, et al. Angew Chem Int Ed Engl. 2025 Jun 23;64(32). PMC12322630, S3

Proposed reaction pathway of samarium complex 2a. Potential (V vs. Fc0/+) is shown

Possible Homo sapiens genes, matched automatically to the figure's text: SI, RNU105B, ELSPBP1, FASTK, FOXD3-AS1, MTRNR2L7
